Pathway figure: Amino acid sensing in yeast and mammals at the vacuole or lysosome
Paper: SEA you later alli-GATOR – a dynamic regulator of the TORC1 stress response pathway. Svetlana Dokudovskaya, et al. J Cell Sci. 2015 Jun 15;128(12):2219-2228. PMC4487016, F2
Automatic matches of the figure's words to Homo sapiens gene names (unchecked): WDR24, SEC13, WDR59, SEA, NPR3, SH3BP4, NPR2, SLC38A9, RHEB

Caption: Schematic representation of amino acid sensing in yeast and mammals at the vacuole or lysosome. Yeast and mammalian orthologs are designated with the same color. Functions of different TORC1 regulators, which are currently controversial in the field, are indicated with ‘?’ and dashed arrows (see also ). (A) TORC1 regulation during amino acid starvation. In yeast, SEACIT is involved in the maintenance of TORC1 at the vacuole membrane (blue arrow and brackets). Mammalian TORC1 is diffused throughout the cytoplasm. Mammalian-specific sestrins inhibit GATOR2. SEACAT (GATOR2) inhibits SEACIT (GATOR1). SEACIT (GATOR1) act as GAP for Gtr1 (RagA or RagB in mammals), preserving it in inactive form. Both yeast and mammalian TORC1 are inactive during amino acid starvation. Schematic representations of the composition of the SEA and GATOR complexes are also shown. (B) Activation of TORC1 upon amino acid stimulation. In yeast, SEA acts in the form of a stoichiometric SEACIT–SEACAT complex (shown on the left), whereas the GATOR subcomplexes GATOR1 and GATOR2 appear to act separately from each other. In mammals, Ragulator and v-ATPase undergo conformational changes that result in GEF activity by Ragulator towards RagA or RagB. Active Ragulator–Rag then promotes the recruitment of mTORC1 to the lysosomal membrane, where mTORC1 becomes fully activated by Rheb-GTP. LeuRS and FLCN–FNIP are also involved in the interaction with Gtrs/Rags (see ), but their exact molecular functions (GEF or GAP, and for which Gtr or Rag) is currently a subject of controversy in the field. In yeast, TORC1 is activated by the EGO complex which is comprised of Gtr1-GTP and Gtr2-GDP.
